polysaccharide biosynthesis protein VpsJ
KEGG ortholog K20948
Symbol: vpsJ

Pathways:
* Biofilm formation - Vibrio cholerae (map05111)

References:
* Yildiz FH and Schoolnik GK. Vibrio cholerae O1 El Tor: identification of a gene cluster required for the rugose colony type, exopolysaccharide production, chlorine resistance, and biofilm formation. Proc Natl Acad Sci U S A 96:4028-33 (1999) doi:10.1073/pnas.96.7.4028
* Fong JC et al. Role of Vibrio polysaccharide (vps) genes in VPS production, biofilm formation and Vibrio cholerae pathogenesis. Microbiology 156:2757-69 (2010) doi:10.1099/mic.0.040196-0
